L-methionine biosynthesis via de novo pathway in Escherichia coli O157:H7

Class: Amino-acid biosynthesis

Sub-pathway: L-homoserine from L-aspartate
Step 2 of 3: Aspartate-semialdehyde dehydrogenase, gene asd (Z4797), UniProt P0A9R0, EC 1.2.1.11
  L-aspartate 4-semialdehyde + phosphate + NADP(+) = 4-phospho-L-aspartate + NADPH + H(+) [RHEA:24284]
  Function: Catalyzes the NADPH-dependent formation of L-aspartate-semialdehyde (L-ASA) by the reductive dephosphorylation of L-aspartyl-4-phosphate.
  Evidence for the pathway: by sequence model

Sub-pathway: L-methionine from L-homocysteine (MetE route)
Step 1 of 1: 5-methyltetrahydropteroyltriglutamate--homocysteine methyltransferase, gene metE (Z5351), UniProt Q8X8L5, EC 2.1.1.14
  5-methyltetrahydropteroyltri-L-glutamate + L-homocysteine = tetrahydropteroyltri-L-glutamate + L-methionine [RHEA:21196]
  Cofactors: Zn(2+)
  Function: Catalyzes the transfer of a methyl group from 5-methyltetrahydrofolate to homocysteine resulting in methionine formation.
  Evidence for the pathway: by sequence model

Sub-pathway: O-succinyl-L-homoserine from L-homoserine
Step 1 of 1: Homoserine O-succinyltransferase, gene metAS (Z5599), UniProt Q8X610, EC 2.3.1.46
  L-homoserine + succinyl-CoA = O-succinyl-L-homoserine + CoA [RHEA:22008]
  Location: Cytoplasm
  Function: Transfers a succinyl group from succinyl-CoA to L-homoserine, forming succinyl-L-homoserine.
  Evidence for the pathway: by sequence model
